epiregulin
KEGG ortholog K09784
Symbol: EREG

[Pathways]
- MAPK signaling pathway (map04010)
- ErbB signaling pathway (map04012)
- PI3K-Akt signaling pathway (map04151)
- Colorectal cancer (map05210)

[Diseases]
- Colorectal cancer (H00020)

[Functional classification]
- KEGG Orthology (KO) > Brite Hierarchies > Protein families: signaling and cellular processes > Cytokines and neuropeptides
- Cytokines and neuropeptides > Cytokines > Growth factors (RTK binding)

[Genes in model organisms]
- Homo sapiens (human): EREG
- Mus musculus (house mouse): Ereg
- Rattus norvegicus (rat): Ereg

[Cross-references]
- GO: 0005154

[References]
- Taylor DS et al. Epiregulin is a potent vascular smooth muscle cell-derived mitogen induced by angiotensin II, endothelin-1, and thrombin. Proc Natl Acad Sci U S A 96:1633-8 (1999) PMID:9990076
- Shirakata Y et al. Epiregulin, a novel member of the epidermal growth factor family, is an autocrine growth factor in normal human keratinocytes. J Biol Chem 275:5748-53 (2000) doi:10.1074/jbc.275.8.5748
